UDP-2,4-diacetamido-2,4,6-trideoxy-beta-L-altropyranose hydrolase
KEGG ortholog K15897
Symbol: pseG
EC: 3.6.1.57

Reactions catalysed:
UDP-2,4-bis(acetamido)-2,4,6-trideoxy-beta-L-altropyranose + H2O <=> 2,4-Bis(acetamido)-2,4,6-trideoxy-beta-L-altropyranose + UDP (R09834)

Pathways:
O-Antigen nucleotide sugar biosynthesis (map00541)
Metabolic pathways (map01100)
Biosynthesis of nucleotide sugars (map01250)

Modules:
CMP-Pse5Ac7Ac biosynthesis, UDP-GlcNAc => CMP-Pse5Ac7Ac (M01007)

Functional classification:
Enzymes > 3. Hydrolases > 3.6  Acting on acid anhydrides > 3.6.1  In phosphorus-containing anhydrides > 3.6.1.57  UDP-2,4-diacetamido-2,4,6-trideoxy-beta-L-altropyranose hydrolase

Cross-references:
COG: COG3980

References:
Liu F and Tanner ME. PseG of pseudaminic acid biosynthesis: a UDP-sugar hydrolase as a masked glycosyltransferase. J Biol Chem 281:20902-9 (2006) doi:10.1074/jbc.M602972200
Rangarajan ES et al. Structural and functional analysis of Campylobacter jejuni PseG: a udp-sugar hydrolase from the pseudaminic acid biosynthetic pathway. J Biol Chem 284:20989-1000 (2009) doi:10.1074/jbc.M109.012351
